Organism: Homo sapiens

Regulation collected from pathway and interaction resources:
1. FOXP3 (Forkhead box protein P3) regulates transcription of [this gene product] [HTRIdb; PMID 20554955]
2. YY1 (Transcriptional repressor protein YY1) induces transcription of [this gene product] [TRRUST, DoRothEA confidence D; PMID 22972472]

Intercellular roles and location: intracellular, transmembrane

Target: WDFY4
Identifier: Q6ZS81
Protein name: WD repeat- and FYVE domain-containing protein 4